RHEA:69647: quercetin 4'-O-beta-D-glucoside + H2O = quercetin + beta-D-glucose

Left side:
- quercetin 4'-O-beta-D-glucoside [quercetin 4'-O-β-D-glucopyranoside(1−)]: CHEBI:187902; formula C21H19O12, charge -1; SMILES O=c1c(O)c(-c2ccc(O[C@@H]3O[C@H](CO)[C@@H](O)[C@H](O)[C@H]3O)c(O)c2)oc2cc([O-])cc(O)c12
- H2O [water]: CHEBI:15377; formula H2O, charge 0; SMILES O
Right side:
- quercetin [quercetin-7-olate]: CHEBI:57694; formula C15H9O7, charge -1; SMILES O=c1c(O)c(-c2ccc(O)c(O)c2)oc2cc([O-])cc(O)c12
- beta-D-glucose [β-D-glucose]: CHEBI:15903; formula C6H12O6, charge 0; SMILES OC[C@H]1O[C@@H](O)[C@H](O)[C@@H](O)[C@@H]1O
Reaction SMILES (left to right): O=C1C(O)=C(C2=CC=C(O[C@@H]3O[C@H](CO)[C@@H](O)[C@H](O)[C@H]3O)C(O)=C2)OC2=C1C(O)=CC([O-])=C2.[H]O[H]>>O=C1C(O)=C(C2=CC(O)=C(O)C=C2)OC2=C1C(O)=CC([O-])=C2.OC[C@H]1O[C@@H](O)[C@H](O)[C@@H](O)[C@@H]1O
Status: approved, chemically balanced.
Gene Ontology function: GO:0008422 beta-glucosidase activity
Cross-references: MetaCyc RXN-13785
Comment: Published in: "The configurations at the anomeric carbon of the reaction products of some digestive carbohydrases." Semenza, G., Curtius, H.-C., Raunhardt, O. & Muller, M. (1969) Carbohydr. Res.10, 417-428.

Enzymes curated in Swiss-Prot (4 proteins, 4 organisms):
- Homo sapiens (Human): LCT, Lactase/phlorizin hydrolase (P09848; physiological direction left-to-right; experimental; PMID:12594539)
- Ovis aries (Sheep): LCT, Lactase/phlorizin hydrolase (W5PLZ6; physiological direction left-to-right; experimental; PMID:12594539)
- Oryctolagus cuniculus (Rabbit): LCT, Lactase/phlorizin hydrolase (P09849; physiological direction left-to-right; by similarity)
- Rattus norvegicus (Rat): Lct, Lactase/phlorizin hydrolase (Q02401; physiological direction left-to-right; by similarity)

Literature: PMID:11106409, PMID:12594539, PMID:10692580
